GABAergic synapse
Signed signalling graph, receptors to effectors. Organism: Homo sapiens.
Genes (62): ADCY1, ADCY2, ADCY3, ADCY4, ADCY5, ADCY6, ADCY7, ADCY8, ADCY9, CACNA1A, CACNA1B, CACNA1C, CACNA1D, CACNA1F, CACNA1S, GABBR1, GABBR2, GABRA1, GABRA2, GABRA3, GABRA4, GABRA5, GABRA6, GABRB1, GABRB2, GABRB3, GABRD, GABRE, GABRG1, GABRG2, GABRG3, GABRP, GABRQ, GABRR1, GABRR2, GABRR3, GNAI1, GNAI2, GNAI3, GNAO1, GNB1, GNB2, GNB3, GNB4, GNB5, GNG10, GNG11, GNG12, GNG13, GNG2, GNG3, GNG4, GNG5, GNG7, GNG8, GNGT1, GNGT2, GPHN, KCNJ6, PRKACA, PRKACB, PRKACG

gamma-aminobutyric acid activates (+) GABRA1 GPHN; GABBR1; GABRR3
GABRR3 (any of GABRR3, GABRR1, GABRR2) activates (+) Chloride channel
GABBR1 (any of GABBR1, GABBR2) activates (+) GNB5
GNB5 (any of GNB5, GNAI1, GNAI2, GNAI3, GNAO1, GNB1, GNB2, GNB3, GNG3, GNG4, GNG5, GNG7, GNG10, GNG11, GNGT1, GNGT2, GNG13, GNG2, GNG12, GNB4, GNG8) activates (+) KCNJ6
GNB5 (any of GNB5, GNAI1, GNAI2, GNAI3, GNAO1, GNB1, GNB2, GNB3, GNG3, GNG4, GNG5, GNG7, GNG10, GNG11, GNGT1, GNGT2, GNG13, GNG2, GNG12, GNB4, GNG8) inhibits (-) CACNA1A; ADCY1
ADCY1 (any of ADCY1, ADCY2, ADCY3, ADCY5, ADCY6, ADCY7, ADCY8, ADCY9, ADCY4) activates (+) cAMP biosynthesis
CACNA1A (any of CACNA1A, CACNA1B, CACNA1C, CACNA1D, CACNA1F, CACNA1S) activates (+) Ion channel
KCNJ6 activates (+) Ion channel
ADCY1 (any of ADCY1, ADCY2, ADCY3, ADCY5, ADCY6, ADCY7, ADCY8, ADCY9, ADCY4) activates (+) 3',5'-cyclic AMP
3',5'-cyclic AMP activates (+) PRKACA
PRKACA (any of PRKACA, PRKACB, PRKACG) activates (+) Angiogenesis
CACNA1A (any of CACNA1A, CACNA1B) activates (+) Ion channel
GABRA1 GPHN (any of GABRA1, GABRA2, GABRA3, GABRA4, GABRA5, GABRA6, GABRB1, GABRB2, GABRB3, GABRD, GABRE, GABRG1, GABRG2, GABRG3, GABRP, GABRQ, GPHN) activates (+) Chloride channel / Molybdenum cofactor biosynthesis